Tnp1 (MGI:MGI:98784)
GO-CAM causal activity model. Organism: Mus musculus.

Annotated activities:
- Tnp1 acts causally upstream of or within spermatogenesis [mutant phenotype: PMID 10781074]
Other statements:
- Tnp1 (located in male germ cell nucleus) [author statement supported by traceable reference: PMID 11385107]
- Tnp1 (located in nucleus (part of spermatid)) [direct assay: PMID 17261847]
- Tnp1 (located in nucleus) [sequence orthology: GO_REF:0000008]